Ligand: GABA (made or released through GAD1+GAD2+SLC32A1)
Organism: Homo sapiens

Receptors in cell-cell communication lists:
GABBR1 (Gamma-aminobutyric acid type B receptor subunit 1): listed by NeuronChatDB; Neurotransmitter
GABBR2 (Gamma-aminobutyric acid type B receptor subunit 2): listed by NeuronChatDB; Neurotransmitter
GABRA1 (Gamma-aminobutyric acid receptor subunit alpha-1): listed by NeuronChatDB; Neurotransmitter
GABRA2 (Gamma-aminobutyric acid receptor subunit alpha-2): listed by NeuronChatDB; Neurotransmitter
GABRA3 (Gamma-aminobutyric acid receptor subunit alpha-3): listed by NeuronChatDB; Neurotransmitter
GABRA4 (Gamma-aminobutyric acid receptor subunit alpha-4): listed by NeuronChatDB; Neurotransmitter
GABRA5 (Gamma-aminobutyric acid receptor subunit alpha-5): listed by NeuronChatDB; Neurotransmitter
GABRA6 (Gamma-aminobutyric acid receptor subunit alpha-6): listed by NeuronChatDB; Neurotransmitter
GABRB1 (Gamma-aminobutyric acid receptor subunit beta-1): listed by NeuronChatDB; Neurotransmitter
GABRB2 (Gamma-aminobutyric acid receptor subunit beta-2): listed by NeuronChatDB; Neurotransmitter
GABRB3 (Gamma-aminobutyric acid receptor subunit beta-3): listed by NeuronChatDB; Neurotransmitter
GABRG1 (Gamma-aminobutyric acid receptor subunit gamma-1): listed by NeuronChatDB; Neurotransmitter
GABRG2 (Gamma-aminobutyric acid receptor subunit gamma-2): listed by NeuronChatDB; Neurotransmitter
GABRG3 (Gamma-aminobutyric acid receptor subunit gamma-3): listed by NeuronChatDB; Neurotransmitter